# 10-Hydroxyestra-1,4-dien-3-one acetate
KEGG compound C14999

[Properties]
  Formula: C20H26O3
  Exact mass: 314.1882
  Mol weight: 314.4186

[Cross-references]
  PubChem: 17395996
  ChEBI: 79522
  NIKKAJI: J2.791.495K
